A KEGG ortholog group

## Reactions catalysed
  Phenylacetaldehyde + NAD+ + H2O <=> Phenylacetic acid + NADH + H+ (R02536)
  4-Hydroxyphenylacetaldehyde + NAD+ + H2O <=> 4-Hydroxyphenylacetate + NADH + H+ (R02695)
  3,4-Dihydroxyphenylacetaldehyde + NAD+ + H2O <=> 3,4-Dihydroxyphenylacetate + NADH + H+ (R03300)

## Pathways
  Tyrosine metabolism (map00350)
  Phenylalanine metabolism (map00360)
  Styrene degradation (map00643)
  Metabolic pathways (map01100)
  Microbial metabolism in diverse environments (map01120)

## Functional classification
  Enzymes > 1. Oxidoreductases > 1.2  Acting on the aldehyde or oxo group of donors > 1.2.1  With NAD+ or NADP+ as acceptor > 1.2.1.39  this ortholog

The ortholog described above: phenylacetaldehyde dehydrogenase
KEGG ortholog K00146
Symbol: feaB, tynC
EC: 1.2.1.39

## Genes in model organisms
  Escherichia coli K-12 MG1655: feaB
  Pseudomonas aeruginosa PAO1: PA4073

## Cross-references
  COG: COG1012
  GO: 0008957

## References
  Hanlon SP et al. 2-phenylethylamine catabolism by Escherichia coli K-12: gene organization and expression. Microbiology 143 ( Pt 2):513-8 (1997) PMID:9043126
  Arcos M et al. The 3,4-dihydroxyphenylacetic acid catabolon, a catabolic unit for degradation of biogenic amines tyramine and dopamine in Pseudomonas putida U. Environ Microbiol 12:1684-704 (2010) doi:10.1111/j.1462-2920.2010.02233.x
